# GPR132
Organism: Homo sapiens
Protein name: Probable G protein-coupled receptor 132

Ligands in cell-cell communication lists:
AGT (Angiotensinogen): listed by NicheNet v1; predicted
AVP (Vasopressin-neurophysin 2-copeptin): listed by NicheNet v1; predicted
CCK (Cholecystokinin): listed by NicheNet v1; predicted
EDN1 (Endothelin-1): listed by NicheNet v1; predicted
EDN2 (Endothelin-2): listed by NicheNet v1; predicted
EDN3 (Endothelin-3): listed by NicheNet v1; predicted
F2 (Prothrombin): listed by NicheNet v1; predicted
GAST (Gastrin): listed by NicheNet v1; predicted
GCG (Pro-glucagon): listed by NicheNet v1; predicted
GHRL (Appetite-regulating hormone): listed by NicheNet v1; predicted
GNRH1 (Progonadoliberin-1): listed by NicheNet v1; predicted
GRP (Gastrin-releasing peptide): listed by NicheNet v1; predicted
HCRT (Hypocretin neuropeptide precursor): listed by NicheNet v1; predicted
Hydrogen: listed by MetaLinksDB; metabolite binding; score 900
NMB (Neuromedin-B): listed by NicheNet v1; predicted
NPFF (Pro-FMRFamide-related neuropeptide FF): listed by NicheNet v1; predicted
NTS (Neurotensin/neuromedin N): listed by NicheNet v1; predicted
OXT (Oxytocin-neurophysin 1 proprotein): listed by NicheNet v1; predicted
PMCH (Pro-MCH): listed by NicheNet v1; predicted
PROK1 (Prokineticin-1): listed by NicheNet v1; predicted
QRFP (Orexigenic neuropeptide QRFP): listed by NicheNet v1; predicted
SAA1 (Serum amyloid A-1 protein): listed by NicheNet v1; predicted
TRH (Pro-thyrotropin-releasing hormone): listed by NicheNet v1; predicted
UTS2 (Urotensin-2): listed by NicheNet v1; predicted
UTS2B (Urotensin-2B): listed by NicheNet v1; predicted
XCL1 (Lymphotactin): listed by NicheNet v1; predicted
XCL2 (Cytokine SCM-1 beta): listed by NicheNet v1; predicted
alpha-Dimorphecolic acid: listed by MetaLinksDB; metabolite activation